Induction of Monoterpenoid Oxindole Alkaloids Production and Related Biosynthetic Gene Expression in Response to Signaling Molecules in Hamelia patens Plant Cultures
Induction of Monoterpenoid Oxindole Alkaloids Production and Related Biosynthetic Gene Expression in Response to Signaling Molecules in Hamelia patens Plant Cultures. Ana Luisa López-Vázquez, et al. Plants (Basel). 2024 Apr;13(7):966. PMC11013434, F1

Proposed biosynthesis of MIAs and MOAs in H. patens (Modified from []). TDC—tryptophan decarboxylase (green), LAMT—loganic acid methyltransferase (red), SLS—secologanin synthase (grey—not evaluated in this work), STR—strictosidine synthase (light blue), NPF2.9—nitrate/peptide family strictosidine transporter (yellow), SGD—strictosidine β-glucosidase (purple), THAS1 and THAS2—tetrahydroalstonine synthase 1 and 2 (blue). CYP71-P450—CYP71 family spirooxindole synthases involved in MIA conversion to an MOA []. The biosynthetic steps from shikimate pathway and iridoids pathway to tetrahydroalstonine are based on C. roseus MIA biosynthesis.

Possible Homo sapiens genes, matched automatically to the figure's text: STATH, ALDH3A2, SGCD, THAS, TBXAS1, CTSL, NLN
